Relations of Homo sapiens CAMK4 in PhosphoSitePlus, through Pathway Commons

CAMK4 controls phosphorylation of CAMK2A [PMID 9677407, 18510355, 26163515, 38180986]; CREB1 [PMID 2052361, 2573431, 7551568, 7608156, 7798217, 7876182 and 131 more]; HDAC5 [PMID 11081517, 15728188, 16584705, 16980613, 18184930, 18332134 and 31 more]; HNRNPL [PMID 20562096, 21406692, 22570490, 23186163]; NOVA2 [PMID 32492405]; PHB2 [PMID 20833797, 21689744, 23312004, 24522204, 24719451]; RELA [PMID 10521409, 11259436, 11359840, 12368228, 12419817, 12759443 and 169 more]; STMN1 [PMID 7775478, 7925472, 8125092, 8245003, 9271428, 9686569 and 84 more].
CAMK4 has its phosphorylation controlled by CAMKK1 [PMID 8702940, 9822657, 15143065, 15262966, 15769749, 19506079 and 2 more].